Cebpe: innate immunity interactions
Curated in InnateDB. Organism: Mus musculus.

Cebpe interacts with Lrg1 (physical association; Lrg1 dna). chromatin immunoprecipitation assay, common myeloid progenitor, hematopoietic cell line, PMID 18272588
Cebpe interacts with Ltf (physical association; Ltf dna). chromatin immunoprecipitation assay, promyelocyte, bone marrow, PMID 12522000
Cebpe interacts with Tal1 (physical association; Cebpe dna). chromatin immunoprecipitation assay, hematopoietic progenitor cell, hematopoietic cell line, PMID 19346495
Gata1 interacts with Cebpe (physical association). chromatin immunoprecipitation assay, eosinophil, peripheral blood, PMID 15016648